Increase, Cytotoxicity leads to Increase, Tissue Degeneration, Necrosis & Atrophy
Key event relationship 887, AOP-Wiki
Upstream event: Increase, Cytotoxicity
Downstream event: Increase, Tissue Degeneration, Necrosis & Atrophy

Part of:
- Intracellular Acidification Induced Olfactory Epithelial Injury Leading to Site of Contact Nasal Tumors (AOP 136)

Description:
Cytotoxicity reaches sufficient levels to causes cellular necrosis, degeneration of the olfactory tissue, and tissue-level atrophy.

Biological plausibility:
Biological plausibility for this relationship has been well established. Cytotoxicity is an obligate step leading to cellular necrosis. When reaching sufficient levels, necrosis of cells present in the olfactory epithelium results in degeneration and atrophy of the affected tissue.

Empirical evidence:
Exposure-response data from subchronic and chronic inhalation studies establish the order of events and dependence on exposure level. Following inhalation exposure to the chemical initiator vinyl acetate, cytotoxicity is observed at lower concentrations and shorter exposure times than necrosis, tissue degeneration, and atrophy[1]. In the absence of cytotoxicity, necrosis, tissue degeneration and atrophy are not observed in these studies.

Uncertainties and inconsistencies:
We are not aware of any uncertainties or inconsistencies.

Quantitative understanding:
We are not aware of evidence supporting a specific level of cytotoxicity resulting in necrosis, degeneration and atrophy. This issue is subject to the criteria established by pathologists evaluating the tissue effects of a test compound. However, it is clear that low levels of cytotoxicity are by definition insufficient to lead to necrosis, degeneration and tissue atrophy.

Taxonomic applicability:
Cytotoxicity of olfactory epithelium preceding necrosis, tissue degeneration and atrophy have been observed in rats and mice[2].

References:
- ↑ Bogdanffy, Dreef-van der Meulen, Beems, Feron, Cascieri, Tyler, Vinegar and Rickard (1994). Chronic toxicity and oncogenicity inhalation study with vinyl acetate in the rat and mouse. Fundam Appl Toxicol. 23: 215-229, Bogdanffy, Gladnick, Kegelman and Frame (1997). FOUR-WEEK INHALATION CELL PROLIFERATION STUDY OF THE EFFECTS OF VINYL ACETATE ON RAT NASAL EPITHELIUM. Inhalation Toxicology, Taylor & Francis. 9: 331-350, Hotchkiss, Krieger, Harkema and Mahoney (2013). Draft Report: VINYL ACETATE: EVALUATION OF VINYL ACETATE-SPECIFIC DNA ADDUCTS, HISTOPATHOLOGY AND EPITHELIAL CELL PROLIFERATION IN NASAL AIRWAYS OF Crl:CD(SD) RATS REPEATEDLY EXPOSED TO VINYL ACETATE VAPORS. Washington, DC, The Vinyl Acetate Council
- ↑ Bogdanffy, Dreef-van der Meulen, Beems, Feron, Cascieri, Tyler, Vinegar and Rickard (1994). Chronic toxicity and oncogenicity inhalation study with vinyl acetate in the rat and mouse. Fundam Appl Toxicol. 23: 215-229, Bogdanffy, Gladnick, Kegelman and Frame (1997). FOUR-WEEK INHALATION CELL PROLIFERATION STUDY OF THE EFFECTS OF VINYL ACETATE ON RAT NASAL EPITHELIUM. Inhalation Toxicology, Taylor & Francis. 9: 331-350, Hotchkiss, Krieger, Harkema and Mahoney (2013). Draft Report: VINYL ACETATE: EVALUATION OF VINYL ACETATE-SPECIFIC DNA ADDUCTS, HISTOPATHOLOGY AND EPITHELIAL CELL PROLIFERATION IN NASAL AIRWAYS OF Crl:CD(SD) RATS REPEATEDLY EXPOSED TO VINYL ACETATE VAPORS. Washington, DC, The Vinyl Acetate Council